Organism: Mus musculus
Source: miRTarBase
Content: experimentally tested microRNA to target interactions; genes are those of the organism named

Weak evidence from HITS-CLIP聽, PMID 24038734 (2):
Fam120c, Gmps

microRNA: hsa-miR-7151-3p
